Clofibrate (part 7 of 8)
Mus musculus, Comparative Toxicogenomics Database, MeSH D002994

- PPARA affects the reaction [[Clofibrate co-treated with Acetaminophen] affects the expression of SCD1 mRNA] (PMID 17585979)
- PPARA affects the reaction [[Clofibrate co-treated with Acetaminophen] affects the expression of SCG2 mRNA] (PMID 17585979)
- PPARA affects the reaction [[Clofibrate co-treated with Acetaminophen] affects the expression of SDC4 mRNA] (PMID 17585979)
- PPARA affects the reaction [[Clofibrate co-treated with Acetaminophen] affects the expression of SDSL mRNA] (PMID 17585979)
- PPARA affects the reaction [[Clofibrate co-treated with Acetaminophen] affects the expression of SEC13 mRNA] (PMID 17585979)
- PPARA affects the reaction [[Clofibrate co-treated with Acetaminophen] affects the expression of SEC14L2 mRNA] (PMID 17585979)
- PPARA affects the reaction [[Clofibrate co-treated with Acetaminophen] affects the expression of SEC61A1 mRNA] (PMID 17585979)
- PPARA affects the reaction [[Clofibrate co-treated with Acetaminophen] affects the expression of SEC61B mRNA] (PMID 17585979)
- PPARA affects the reaction [[Clofibrate co-treated with Acetaminophen] affects the expression of SELENOP mRNA] (PMID 17585979)
- PPARA affects the reaction [[Clofibrate co-treated with Acetaminophen] affects the expression of SELPLG mRNA] (PMID 17585979)
- PPARA affects the reaction [[Clofibrate co-treated with Acetaminophen] affects the expression of SEMA3F mRNA] (PMID 17585979)
- PPARA affects the reaction [[Clofibrate co-treated with Acetaminophen] affects the expression of SERPINA10 mRNA] (PMID 17585979)
- PPARA affects the reaction [[Clofibrate co-treated with Acetaminophen] affects the expression of SERPINA3C mRNA] (PMID 17585979)
- PPARA affects the reaction [[Clofibrate co-treated with Acetaminophen] affects the expression of SERPINA3G mRNA] (PMID 17585979)
- PPARA affects the reaction [[Clofibrate co-treated with Acetaminophen] affects the expression of SERPINA3K mRNA] (PMID 17585979)
- PPARA affects the reaction [[Clofibrate co-treated with Acetaminophen] affects the expression of SERPINA3M mRNA] (PMID 17585979)
- PPARA affects the reaction [[Clofibrate co-treated with Acetaminophen] affects the expression of SERPINA3N mRNA] (PMID 17585979)
- PPARA affects the reaction [[Clofibrate co-treated with Acetaminophen] affects the expression of SERPINA6 mRNA] (PMID 17585979)
- PPARA affects the reaction [[Clofibrate co-treated with Acetaminophen] affects the expression of SERPIND1 mRNA] (PMID 17585979)
- PPARA affects the reaction [[Clofibrate co-treated with Acetaminophen] affects the expression of SERPINF1 mRNA] (PMID 17585979)
- PPARA affects the reaction [[Clofibrate co-treated with Acetaminophen] affects the expression of SERPING1 mRNA] (PMID 17585979)
- PPARA affects the reaction [[Clofibrate co-treated with Acetaminophen] affects the expression of SFTPB mRNA] (PMID 17585979)
- PPARA affects the reaction [[Clofibrate co-treated with Acetaminophen] affects the expression of SFXN1 mRNA] (PMID 17585979)
- PPARA affects the reaction [[Clofibrate co-treated with Acetaminophen] affects the expression of SGK1 mRNA] (PMID 17585979)
- PPARA affects the reaction [[Clofibrate co-treated with Acetaminophen] affects the expression of SGO1 mRNA] (PMID 17585979)
- PPARA affects the reaction [[Clofibrate co-treated with Acetaminophen] affects the expression of SH3BP5 mRNA] (PMID 17585979)
- PPARA affects the reaction [[Clofibrate co-treated with Acetaminophen] affects the expression of SH3GL3 mRNA] (PMID 17585979)
- PPARA affects the reaction [[Clofibrate co-treated with Acetaminophen] affects the expression of SH3PXD2A mRNA] (PMID 17585979)
- PPARA affects the reaction [[Clofibrate co-treated with Acetaminophen] affects the expression of SHISA5 mRNA] (PMID 17585979)
- PPARA affects the reaction [[Clofibrate co-treated with Acetaminophen] affects the expression of SIGMAR1 mRNA] (PMID 17585979)
- PPARA affects the reaction [[Clofibrate co-treated with Acetaminophen] affects the expression of SIRT1 mRNA] (PMID 17585979)
- PPARA affects the reaction [[Clofibrate co-treated with Acetaminophen] affects the expression of SKP1 mRNA] (PMID 17585979)
- PPARA affects the reaction [[Clofibrate co-treated with Acetaminophen] affects the expression of SLA mRNA] (PMID 17585979)
- PPARA affects the reaction [[Clofibrate co-treated with Acetaminophen] affects the expression of SLC10A1 mRNA] (PMID 17585979)
- PPARA affects the reaction [[Clofibrate co-treated with Acetaminophen] affects the expression of SLC11A1 mRNA] (PMID 17585979)
- PPARA affects the reaction [[Clofibrate co-treated with Acetaminophen] affects the expression of SLC17A1 mRNA] (PMID 17585979)
- PPARA affects the reaction [[Clofibrate co-treated with Acetaminophen] affects the expression of SLC22A30 mRNA] (PMID 17585979)
- PPARA affects the reaction [[Clofibrate co-treated with Acetaminophen] affects the expression of SLC25A10 mRNA] (PMID 17585979)
- PPARA affects the reaction [[Clofibrate co-treated with Acetaminophen] affects the expression of SLC25A20 mRNA] (PMID 17585979)
- PPARA affects the reaction [[Clofibrate co-treated with Acetaminophen] affects the expression of SLC25A25 mRNA] (PMID 17585979)
- PPARA affects the reaction [[Clofibrate co-treated with Acetaminophen] affects the expression of SLC27A1 mRNA] (PMID 17585979)
- PPARA affects the reaction [[Clofibrate co-treated with Acetaminophen] affects the expression of SLC27A2 mRNA] (PMID 17585979)
- PPARA affects the reaction [[Clofibrate co-treated with Acetaminophen] affects the expression of SLC27A4 mRNA] (PMID 17585979)
- PPARA affects the reaction [[Clofibrate co-treated with Acetaminophen] affects the expression of SLC35D1 mRNA] (PMID 17585979)
- PPARA affects the reaction [[Clofibrate co-treated with Acetaminophen] affects the expression of SLC38A2 mRNA] (PMID 17585979)
- PPARA affects the reaction [[Clofibrate co-treated with Acetaminophen] affects the expression of SLC44A1 mRNA] (PMID 17585979)
- PPARA affects the reaction [[Clofibrate co-treated with Acetaminophen] affects the expression of SLC4A1AP mRNA] (PMID 17585979)
- PPARA affects the reaction [[Clofibrate co-treated with Acetaminophen] affects the expression of SLC4A3 mRNA] (PMID 17585979)
- PPARA affects the reaction [[Clofibrate co-treated with Acetaminophen] affects the expression of SLC7A2 mRNA] (PMID 17585979)
- PPARA affects the reaction [[Clofibrate co-treated with Acetaminophen] affects the expression of SMAD1 mRNA] (PMID 17585979)
- PPARA affects the reaction [[Clofibrate co-treated with Acetaminophen] affects the expression of SMAD6 mRNA] (PMID 17585979)
- PPARA affects the reaction [[Clofibrate co-treated with Acetaminophen] affects the expression of SMO mRNA] (PMID 17585979)
- PPARA affects the reaction [[Clofibrate co-treated with Acetaminophen] affects the expression of SMR2 mRNA] (PMID 17585979)
- PPARA affects the reaction [[Clofibrate co-treated with Acetaminophen] affects the expression of SNX2 mRNA] (PMID 17585979)
- PPARA affects the reaction [[Clofibrate co-treated with Acetaminophen] affects the expression of SP100 mRNA] (PMID 17585979)
- PPARA affects the reaction [[Clofibrate co-treated with Acetaminophen] affects the expression of SPATA6 mRNA] (PMID 17585979)
- PPARA affects the reaction [[Clofibrate co-treated with Acetaminophen] affects the expression of SPIB mRNA] (PMID 17585979)
- PPARA affects the reaction [[Clofibrate co-treated with Acetaminophen] affects the expression of SPIN1 mRNA] (PMID 17585979)
- PPARA affects the reaction [[Clofibrate co-treated with Acetaminophen] affects the expression of SPRR2D mRNA] (PMID 17585979)
- PPARA affects the reaction [[Clofibrate co-treated with Acetaminophen] affects the expression of SPSB1 mRNA] (PMID 17585979)
- PPARA affects the reaction [[Clofibrate co-treated with Acetaminophen] affects the expression of SQLE mRNA] (PMID 17585979)
- PPARA affects the reaction [[Clofibrate co-treated with Acetaminophen] affects the expression of SQOR mRNA] (PMID 17585979)
- PPARA affects the reaction [[Clofibrate co-treated with Acetaminophen] affects the expression of SQSTM1 mRNA] (PMID 17585979)
- PPARA affects the reaction [[Clofibrate co-treated with Acetaminophen] affects the expression of SREBF1 mRNA] (PMID 17585979)
- PPARA affects the reaction [[Clofibrate co-treated with Acetaminophen] affects the expression of SRR mRNA] (PMID 17585979)
- PPARA affects the reaction [[Clofibrate co-treated with Acetaminophen] affects the expression of SRSF7 mRNA] (PMID 17585979)
- PPARA affects the reaction [[Clofibrate co-treated with Acetaminophen] affects the expression of SSBP4 mRNA] (PMID 17585979)
- PPARA affects the reaction [[Clofibrate co-treated with Acetaminophen] affects the expression of SSR3 mRNA] (PMID 17585979)
- PPARA affects the reaction [[Clofibrate co-treated with Acetaminophen] affects the expression of ST6GALNAC1 mRNA] (PMID 17585979)
- PPARA affects the reaction [[Clofibrate co-treated with Acetaminophen] affects the expression of STK16 mRNA] (PMID 17585979)
- PPARA affects the reaction [[Clofibrate co-treated with Acetaminophen] affects the expression of STRADA mRNA] (PMID 17585979)
- PPARA affects the reaction [[Clofibrate co-treated with Acetaminophen] affects the expression of STRBP mRNA] (PMID 17585979)
- PPARA affects the reaction [[Clofibrate co-treated with Acetaminophen] affects the expression of SUCLG1 mRNA] (PMID 17585979)
- PPARA affects the reaction [[Clofibrate co-treated with Acetaminophen] affects the expression of SULT1A1 mRNA] (PMID 17585979)
- PPARA affects the reaction [[Clofibrate co-treated with Acetaminophen] affects the expression of SUPT5H mRNA] (PMID 17585979)
- PPARA affects the reaction [[Clofibrate co-treated with Acetaminophen] affects the expression of SYN1 mRNA] (PMID 17585979)
- PPARA affects the reaction [[Clofibrate co-treated with Acetaminophen] affects the expression of SYT6 mRNA] (PMID 17585979)
- PPARA affects the reaction [[Clofibrate co-treated with Acetaminophen] affects the expression of TALDO1 mRNA] (PMID 17585979)
- PPARA affects the reaction [[Clofibrate co-treated with Acetaminophen] affects the expression of TAT mRNA] (PMID 17585979)
- PPARA affects the reaction [[Clofibrate co-treated with Acetaminophen] affects the expression of TBC1D1 mRNA] (PMID 17585979)
- PPARA affects the reaction [[Clofibrate co-treated with Acetaminophen] affects the expression of TBCE mRNA] (PMID 17585979)
- PPARA affects the reaction [[Clofibrate co-treated with Acetaminophen] affects the expression of TCEA3 mRNA] (PMID 17585979)
- PPARA affects the reaction [[Clofibrate co-treated with Acetaminophen] affects the expression of TCEAL9 mRNA] (PMID 17585979)
- PPARA affects the reaction [[Clofibrate co-treated with Acetaminophen] affects the expression of TCF7L2 mRNA] (PMID 17585979)
- PPARA affects the reaction [[Clofibrate co-treated with Acetaminophen] affects the expression of TCL1B1 mRNA] (PMID 17585979)
- PPARA affects the reaction [[Clofibrate co-treated with Acetaminophen] affects the expression of TCTA mRNA] (PMID 17585979)
- PPARA affects the reaction [[Clofibrate co-treated with Acetaminophen] affects the expression of TCTE1 mRNA] (PMID 17585979)
- PPARA affects the reaction [[Clofibrate co-treated with Acetaminophen] affects the expression of TFPI2 mRNA] (PMID 17585979)
- PPARA affects the reaction [[Clofibrate co-treated with Acetaminophen] affects the expression of TFR2 mRNA] (PMID 17585979)
- PPARA affects the reaction [[Clofibrate co-treated with Acetaminophen] affects the expression of TGIF1 mRNA] (PMID 17585979)
- PPARA affects the reaction [[Clofibrate co-treated with Acetaminophen] affects the expression of TG mRNA] (PMID 17585979)
- PPARA affects the reaction [[Clofibrate co-treated with Acetaminophen] affects the expression of TGOLN1 mRNA] (PMID 17585979)
- PPARA affects the reaction [[Clofibrate co-treated with Acetaminophen] affects the expression of THBS1 mRNA] (PMID 17585979)
- PPARA affects the reaction [[Clofibrate co-treated with Acetaminophen] affects the expression of THRSP mRNA] (PMID 17585979)
- PPARA affects the reaction [[Clofibrate co-treated with Acetaminophen] affects the expression of TIAM1 mRNA] (PMID 17585979)
- PPARA affects the reaction [[Clofibrate co-treated with Acetaminophen] affects the expression of TIMD2 mRNA] (PMID 17585979)
- PPARA affects the reaction [[Clofibrate co-treated with Acetaminophen] affects the expression of TIMM10B mRNA] (PMID 17585979)
- PPARA affects the reaction [[Clofibrate co-treated with Acetaminophen] affects the expression of TLCD4 mRNA] (PMID 17585979)
- PPARA affects the reaction [[Clofibrate co-treated with Acetaminophen] affects the expression of TLK2 mRNA] (PMID 17585979)
- PPARA affects the reaction [[Clofibrate co-treated with Acetaminophen] affects the expression of TLX2 mRNA] (PMID 17585979)
- PPARA affects the reaction [[Clofibrate co-treated with Acetaminophen] affects the expression of TM2D2 mRNA] (PMID 17585979)
- PPARA affects the reaction [[Clofibrate co-treated with Acetaminophen] affects the expression of TM9SF3 mRNA] (PMID 17585979)
- PPARA affects the reaction [[Clofibrate co-treated with Acetaminophen] affects the expression of TMEM147 mRNA] (PMID 17585979)
- PPARA affects the reaction [[Clofibrate co-treated with Acetaminophen] affects the expression of TNFRSF21 mRNA] (PMID 17585979)
- PPARA affects the reaction [[Clofibrate co-treated with Acetaminophen] affects the expression of TNK2 mRNA] (PMID 17585979)
- PPARA affects the reaction [[Clofibrate co-treated with Acetaminophen] affects the expression of TOM1 mRNA] (PMID 17585979)
- PPARA affects the reaction [[Clofibrate co-treated with Acetaminophen] affects the expression of TOMM70A mRNA] (PMID 17585979)
- PPARA affects the reaction [[Clofibrate co-treated with Acetaminophen] affects the expression of TPM2 mRNA] (PMID 17585979)
- PPARA affects the reaction [[Clofibrate co-treated with Acetaminophen] affects the expression of TPRA1 mRNA] (PMID 17585979)
- PPARA affects the reaction [[Clofibrate co-treated with Acetaminophen] affects the expression of TRAPPC2L mRNA] (PMID 17585979)
- PPARA affects the reaction [[Clofibrate co-treated with Acetaminophen] affects the expression of TRAPPC4 mRNA] (PMID 17585979)
- PPARA affects the reaction [[Clofibrate co-treated with Acetaminophen] affects the expression of TRIB3 mRNA] (PMID 17585979)
- PPARA affects the reaction [[Clofibrate co-treated with Acetaminophen] affects the expression of TRIM61 mRNA] (PMID 17585979)
- PPARA affects the reaction [[Clofibrate co-treated with Acetaminophen] affects the expression of TRMT2A mRNA] (PMID 17585979)
- PPARA affects the reaction [[Clofibrate co-treated with Acetaminophen] affects the expression of TRP53INP2 mRNA] (PMID 17585979)
- PPARA affects the reaction [[Clofibrate co-treated with Acetaminophen] affects the expression of TRPC5 mRNA] (PMID 17585979)
- PPARA affects the reaction [[Clofibrate co-treated with Acetaminophen] affects the expression of TRPM7 mRNA] (PMID 17585979)
- PPARA affects the reaction [[Clofibrate co-treated with Acetaminophen] affects the expression of TRPV2 mRNA] (PMID 17585979)
- PPARA affects the reaction [[Clofibrate co-treated with Acetaminophen] affects the expression of TSC1 mRNA] (PMID 17585979)
- PPARA affects the reaction [[Clofibrate co-treated with Acetaminophen] affects the expression of TSPAN9 mRNA] (PMID 17585979)
- PPARA affects the reaction [[Clofibrate co-treated with Acetaminophen] affects the expression of TTK mRNA] (PMID 17585979)
- PPARA affects the reaction [[Clofibrate co-treated with Acetaminophen] affects the expression of TTR mRNA] (PMID 17585979)
- PPARA affects the reaction [[Clofibrate co-treated with Acetaminophen] affects the expression of TUBB2A mRNA] (PMID 17585979)
- PPARA affects the reaction [[Clofibrate co-treated with Acetaminophen] affects the expression of TUBG1 mRNA] (PMID 17585979)
- PPARA affects the reaction [[Clofibrate co-treated with Acetaminophen] affects the expression of TUG1 mRNA] (PMID 17585979)
- PPARA affects the reaction [[Clofibrate co-treated with Acetaminophen] affects the expression of TWF2 mRNA] (PMID 17585979)
- PPARA affects the reaction [[Clofibrate co-treated with Acetaminophen] affects the expression of TWIST2 mRNA] (PMID 17585979)
- PPARA affects the reaction [[Clofibrate co-treated with Acetaminophen] affects the expression of TXNL4A mRNA] (PMID 17585979)
- PPARA affects the reaction [[Clofibrate co-treated with Acetaminophen] affects the expression of TYSND1 mRNA] (PMID 17585979)
- PPARA affects the reaction [[Clofibrate co-treated with Acetaminophen] affects the expression of U2AF1 mRNA] (PMID 17585979)
- PPARA affects the reaction [[Clofibrate co-treated with Acetaminophen] affects the expression of UBA5 mRNA] (PMID 17585979)
- PPARA affects the reaction [[Clofibrate co-treated with Acetaminophen] affects the expression of UBAP2L mRNA] (PMID 17585979)
- PPARA affects the reaction [[Clofibrate co-treated with Acetaminophen] affects the expression of UBC mRNA] (PMID 17585979)
- PPARA affects the reaction [[Clofibrate co-treated with Acetaminophen] affects the expression of UBE2D3 mRNA] (PMID 17585979)
- PPARA affects the reaction [[Clofibrate co-treated with Acetaminophen] affects the expression of UBL5 mRNA] (PMID 17585979)
- PPARA affects the reaction [[Clofibrate co-treated with Acetaminophen] affects the expression of UBR4 mRNA] (PMID 17585979)
- PPARA affects the reaction [[Clofibrate co-treated with Acetaminophen] affects the expression of UBXN8 mRNA] (PMID 17585979)
- PPARA affects the reaction [[Clofibrate co-treated with Acetaminophen] affects the expression of UCP1 mRNA] (PMID 17585979)
- PPARA affects the reaction [[Clofibrate co-treated with Acetaminophen] affects the expression of UMOD mRNA] (PMID 17585979)
- PPARA affects the reaction [[Clofibrate co-treated with Acetaminophen] affects the expression of UMPK-PS mRNA] (PMID 17585979)
- PPARA affects the reaction [[Clofibrate co-treated with Acetaminophen] affects the expression of UOX mRNA] (PMID 17585979)
- PPARA affects the reaction [[Clofibrate co-treated with Acetaminophen] affects the expression of UPP2 mRNA] (PMID 17585979)
- PPARA affects the reaction [[Clofibrate co-treated with Acetaminophen] affects the expression of UQCRB mRNA] (PMID 17585979)
- PPARA affects the reaction [[Clofibrate co-treated with Acetaminophen] affects the expression of USP12 mRNA] (PMID 17585979)
- PPARA affects the reaction [[Clofibrate co-treated with Acetaminophen] affects the expression of USP14 mRNA] (PMID 17585979)
- PPARA affects the reaction [[Clofibrate co-treated with Acetaminophen] affects the expression of USP18 mRNA] (PMID 17585979)
- PPARA affects the reaction [[Clofibrate co-treated with Acetaminophen] affects the expression of USP19 mRNA] (PMID 17585979)
- PPARA affects the reaction [[Clofibrate co-treated with Acetaminophen] affects the expression of UVRAG mRNA] (PMID 17585979)
- PPARA affects the reaction [[Clofibrate co-treated with Acetaminophen] affects the expression of VAMP5 mRNA] (PMID 17585979)
- PPARA affects the reaction [[Clofibrate co-treated with Acetaminophen] affects the expression of VNN1 mRNA] (PMID 17585979)
- PPARA affects the reaction [[Clofibrate co-treated with Acetaminophen] affects the expression of VNN3 mRNA] (PMID 17585979)
- PPARA affects the reaction [[Clofibrate co-treated with Acetaminophen] affects the expression of VTN mRNA] (PMID 17585979)
- PPARA affects the reaction [[Clofibrate co-treated with Acetaminophen] affects the expression of WBP1 mRNA] (PMID 17585979)
- PPARA affects the reaction [[Clofibrate co-treated with Acetaminophen] affects the expression of WDR26 mRNA] (PMID 17585979)
- PPARA affects the reaction [[Clofibrate co-treated with Acetaminophen] affects the expression of WLS mRNA] (PMID 17585979)
- PPARA affects the reaction [[Clofibrate co-treated with Acetaminophen] affects the expression of WNT10B mRNA] (PMID 17585979)
- PPARA affects the reaction [[Clofibrate co-treated with Acetaminophen] affects the expression of WNT2B mRNA] (PMID 17585979)
- PPARA affects the reaction [[Clofibrate co-treated with Acetaminophen] affects the expression of WNT5B mRNA] (PMID 17585979)
- PPARA affects the reaction [[Clofibrate co-treated with Acetaminophen] affects the expression of WWC1 mRNA] (PMID 17585979)
- PPARA affects the reaction [[Clofibrate co-treated with Acetaminophen] affects the expression of XBP1 mRNA] (PMID 17585979)
- PPARA affects the reaction [[Clofibrate co-treated with Acetaminophen] affects the expression of XIAP mRNA] (PMID 17585979)
- PPARA affects the reaction [[Clofibrate co-treated with Acetaminophen] affects the expression of XPO7 mRNA] (PMID 17585979)
- PPARA affects the reaction [[Clofibrate co-treated with Acetaminophen] affects the expression of XPOT mRNA] (PMID 17585979)
- PPARA affects the reaction [[Clofibrate co-treated with Acetaminophen] affects the expression of XPR1 mRNA] (PMID 17585979)
- PPARA affects the reaction [[Clofibrate co-treated with Acetaminophen] affects the expression of XRCC1 mRNA] (PMID 17585979)
- PPARA affects the reaction [[Clofibrate co-treated with Acetaminophen] affects the expression of YWHAB mRNA] (PMID 17585979)
- PPARA affects the reaction [[Clofibrate co-treated with Acetaminophen] affects the expression of ZAP70 mRNA] (PMID 17585979)
- PPARA affects the reaction [[Clofibrate co-treated with Acetaminophen] affects the expression of ZCCHC7 mRNA] (PMID 17585979)
- PPARA affects the reaction [[Clofibrate co-treated with Acetaminophen] affects the expression of ZFAND5 mRNA] (PMID 17585979)
- PPARA affects the reaction [[Clofibrate co-treated with Acetaminophen] affects the expression of ZFAND6 mRNA] (PMID 17585979)
- PPARA affects the reaction [[Clofibrate co-treated with Acetaminophen] affects the expression of ZFP51 mRNA] (PMID 17585979)
- PPARA affects the reaction [[Clofibrate co-treated with Acetaminophen] affects the expression of ZFP653 mRNA] (PMID 17585979)
- PPARA affects the reaction [[Clofibrate co-treated with Acetaminophen] affects the expression of ZFP68 mRNA] (PMID 17585979)
- PPARA affects the reaction [[Clofibrate co-treated with Acetaminophen] affects the expression of ZFTRAF1 mRNA] (PMID 17585979)
- PPARA affects the reaction [[Clofibrate co-treated with Acetaminophen] affects the expression of ZG16 mRNA] (PMID 17585979)
- PPARA affects the reaction [[Clofibrate co-treated with Acetaminophen] affects the expression of ZKSCAN6 mRNA] (PMID 17585979)
- PPARA affects the reaction [[Clofibrate co-treated with Acetaminophen] affects the expression of ZMYM6 mRNA] (PMID 17585979)
- PPARA affects the reaction [[Clofibrate co-treated with Acetaminophen] affects the expression of ZNHIT3 mRNA] (PMID 17585979)
- PPARA affects the reaction [[Clofibrate co-treated with Acetaminophen] affects the expression of ZWINT mRNA] (PMID 17585979)
- PPARA affects the reaction [[Clofibrate co-treated with Acetaminophen] affects the expression of ZYG11B mRNA] (PMID 17585979)
- PPARA affects the susceptibility to [Clofibrate co-treated with Acetaminophen] (PMID 17585979)
- PPARA gene mutant form inhibits the reaction [Clofibrate results in decreased abundance of Bile Acids and Salts] (PMID 28973556)
- PPARA gene mutant form results in decreased susceptibility to Clofibrate (PMID 28973556)
- PPARA gene mutant form results in increased susceptibility to Clofibrate (PMID 29175453)
- [PPARA gene mutant form results in increased susceptibility to Clofibrate] which results in increased abundance of muricholic acid (PMID 29175453)
- [PPARA gene mutant form results in increased susceptibility to Clofibrate] which results in increased abundance of tauromuricholic acid (PMID 29175453)
- [PPARA gene mutant form results in increased susceptibility to Clofibrate] which results in increased expression of SLC10A2 mRNA (PMID 29175453)
- PPARA protein affects the reaction [Clofibrate results in decreased chemical synthesis of Lipid Peroxides] (PMID 16054168)
- PPARA protein affects the reaction [Clofibrate results in decreased expression of SULT5A1 mRNA] (PMID 22496397)
- PPARA protein affects the reaction [Clofibrate results in increased expression of UGT1A9 mRNA] (PMID 22496397)
- PPARA protein results in increased susceptibility to Clofibrate (PMID 8700121)
- PPARA results in increased susceptibility to Clofibrate (PMID 11006363, 18596730, 20637823)
- [Clofibrate co-treated with PPARG] results in increased expression of RORA mRNA (PMID 9543393)
- [Clofibrate co-treated with PPARG] results in increased expression of RORC mRNA (PMID 9543393)
- [Clofibrate co-treated with Acetaminophen] affects the expression of PPP1R15A mRNA (PMID 17585979)
- [Clofibrate co-treated with Acetaminophen] affects the expression of PPP1R2 mRNA (PMID 17585979)
- [Clofibrate co-treated with Acetaminophen] affects the expression of PPP2R2A mRNA (PMID 17585979)
- [Clofibrate co-treated with Acetaminophen] affects the expression of PPY mRNA (PMID 17585979)
- [Clofibrate co-treated with Acetaminophen] affects the expression of PRCC mRNA (PMID 17585979)
- [Clofibrate co-treated with Acetaminophen] affects the expression of PRG2 mRNA (PMID 17585979)
- [Clofibrate co-treated with Acetaminophen] affects the expression of PRIM2 mRNA (PMID 17585979)
- [Clofibrate co-treated with Acetaminophen] affects the expression of PRKAB1 mRNA (PMID 17585979)
- [Clofibrate co-treated with Acetaminophen] affects the expression of PRKCSH mRNA (PMID 17585979)
- [Clofibrate co-treated with Acetaminophen] affects the expression of PRKDC mRNA (PMID 17585979)
- [Clofibrate co-treated with Acetaminophen] affects the expression of PRODH2 mRNA (PMID 17585979)
- [Clofibrate co-treated with Acetaminophen] affects the expression of PRRC1 mRNA (PMID 17585979)
- [Clofibrate co-treated with Acetaminophen] affects the expression of PSAP mRNA (PMID 17585979)
- [Clofibrate co-treated with Acetaminophen] affects the expression of PSEN2 mRNA (PMID 17585979)
- [Clofibrate co-treated with Acetaminophen] affects the expression of PSG19 mRNA (PMID 17585979)
- [Clofibrate co-treated with Acetaminophen] affects the expression of PSMA3 mRNA (PMID 17585979)
- [Clofibrate co-treated with Acetaminophen] affects the expression of PSMA4 mRNA (PMID 17585979)
- [Clofibrate co-treated with Acetaminophen] affects the expression of PSMB4 mRNA (PMID 17585979)
- [Clofibrate co-treated with Acetaminophen] affects the expression of PSMB5 mRNA (PMID 17585979)
- [Clofibrate co-treated with Acetaminophen] affects the expression of PSMB7 mRNA (PMID 17585979)
- [Clofibrate co-treated with Acetaminophen] affects the expression of PSMC3 mRNA (PMID 17585979)
- [Clofibrate co-treated with Acetaminophen] affects the expression of PSMD4 mRNA (PMID 17585979)
- [Clofibrate co-treated with Acetaminophen] affects the expression of PTOV1 mRNA (PMID 17585979)
- [Clofibrate co-treated with Acetaminophen] affects the expression of PTPRC mRNA (PMID 17585979)
- [Clofibrate co-treated with Acetaminophen] affects the expression of PTPRD mRNA (PMID 17585979)
- [Clofibrate co-treated with Acetaminophen] affects the expression of PTPRJ mRNA (PMID 17585979)
- [Clofibrate co-treated with Acetaminophen] affects the expression of RAB11A mRNA (PMID 17585979)
- [Clofibrate co-treated with Acetaminophen] affects the expression of RAB23 mRNA (PMID 17585979)
- [Clofibrate co-treated with Acetaminophen] affects the expression of RAB24 mRNA (PMID 17585979)
- [Clofibrate co-treated with Acetaminophen] affects the expression of RAB31 mRNA (PMID 17585979)
- [Clofibrate co-treated with Acetaminophen] affects the expression of RAB3D mRNA (PMID 17585979)
- [Clofibrate co-treated with Acetaminophen] affects the expression of RAB4A mRNA (PMID 17585979)
- [Clofibrate co-treated with Acetaminophen] affects the expression of RAB7-PS1 mRNA (PMID 17585979)
- [Clofibrate co-treated with Acetaminophen] affects the expression of RABAC1 mRNA (PMID 17585979)
